C1a-C1a:C1d+*-*+C1d:*-*; C1d-C5a:C1a-*:C1a+C5a+O1a-C1a+C1d+O5a; C5a-C1d:*-C1a:C1d+C6a+O5a-C5a+C6a+O1a
KEGG reaction class RC00837 (atom-type changes at the reaction centre, the different atoms and the matched atoms)

Substrate-product pairs:
* 2-Acetolactate / 3-Hydroxy-3-methyl-2-oxobutanoic acid
* 3-Hydroxy-3-methyl-2-oxobutanoic acid / (S)-2-Acetolactate

Reactions:
* 2-Acetolactate <=> 3-Hydroxy-3-methyl-2-oxobutanoic acid (R03052)
* (S)-2-Acetolactate <=> 3-Hydroxy-3-methyl-2-oxobutanoic acid (R05071)

Pathways:
* Valine, leucine and isoleucine biosynthesis (rn00290)
* Biosynthesis of secondary metabolites (rn01110)
* 2-Oxocarboxylic acid metabolism (rn01210)

Orthologs:
* ketol-acid reductoisomerase [EC:1.1.1.86] (K00053)
